Ortholog: spermatid-associated protein
KEGG ortholog K23403
Symbol: SPERT, CBY2

Functional classification:
- KEGG Orthology (KO) > Brite Hierarchies > Protein families: signaling and cellular processes > Cilium and associated proteins
- Cilium and associated proteins > Motile cilia and associated proteins > Sperm associated proteins

Genes in model organisms:
- Homo sapiens (human): CBY2
- Mus musculus (house mouse): Cby2
- Rattus norvegicus (rat): Cby2

References:
- Feige E et al. Nurit, a novel leucine-zipper protein, expressed uniquely in the spermatid flower-like structure. Mech Dev 117:369-77 (2002) PMID:12204287
